Kinetic measurements of one enzymatic reaction
Arabidopsis thaliana: phosphoglycerate dehydrogenase (EC 1.1.1.95), PGDH2 (O04130). Source: Arabidopsis phosphoglycerate dehydrogenase1 of the phosphoserine pathway is essential for development and required for ammonium assimilation and tryptophan biosynthesis (PMID 24368794).
  - forward direction; rate law Michaelis-Menten; recombinant; pH 8.1; concentration(3-Phospho-D-glycerate) 0 to 0.01 M, Vmax 0.002217 katal g^-1, kcat/Km(3-Phospho-D-glycerate) 1.54e+05 M^-1 s^-1, Km(3-Phospho-D-glycerate) 0.000899 M, kcat 147.4 s^-1
  - forward direction; rate law Michaelis-Menten; recombinant; pH 8.1; concentration(NAD+) 0 to 0.005 M, Vmax 0.002217 katal g^-1, kcat/Km(NAD+) 7.801e+05 M^-1 s^-1, Km(NAD+) 0.000189 M, kcat 147.4 s^-1
  - forward direction; rate law Michaelis-Menten; recombinant; pH 7.2; Km(3-Phospho-D-glycerate) 0.001926 M, kcat 119.7 s^-1, Vmax 0.0018 katal g^-1, concentration(3-Phospho-D-glycerate) 0 to 0.01 M, kcat/Km(3-Phospho-D-glycerate) 6.216e+04 M^-1 s^-1
  - forward direction; rate law Michaelis-Menten; recombinant; pH 7.2; kcat/Km(NAD+) 4.426e+05 M^-1 s^-1, kcat 119.7 s^-1, Km(NAD+) 0.000271 M, concentration(NAD+) 0 to 0.005 M, Vmax 0.0018 katal g^-1
Arabidopsis thaliana: phosphoglycerate dehydrogenase (EC 1.1.1.95), PGDH2 (O04130). Source: Regulation of serine biosynthesis in Arabidopsis. Crucial role of plastidic 3-phosphoglycerate dehydrogenase in non-photosynthetic tissues (PMID 9867856).
  - reverse direction; rate law Michaelis-Menten; recombinant; pH 7.1, 30 °C; Km(3-Phosphohydroxypyruvate) 0.00035 M, specific enz. activity 0.0001825 ± 2.267e-05 mol s^-1 g^-1, concentration(NADH) 0.0001 M
  - reverse direction; rate law Michaelis-Menten; recombinant; pH 7.1, 30 °C; Km(NADH) 0.00012 M, concentration(3-Phosphohydroxypyruvate) 9e-05 M
  - forward direction; rate law Michaelis-Menten; recombinant; pH 9, 30 °C; concentration(NAD+) 0.0005 M, specific enz. activity 2.333e-06 ± 2.267e-05 mol s^-1 g^-1, Km(3-Phospho-D-glycerate) 0.00119 M, concentration(3-Phospho-D-glycerate) 0 to 0.005 M
  - forward direction; rate law Michaelis-Menten; recombinant; pH 9, 30 °C; concentration(3-Phospho-D-glycerate) 0.005 M, Km(NAD+) 1e-05 M, concentration(NAD+) 0 to 0.0005 M
Arabidopsis thaliana: phosphoglycerate dehydrogenase (EC 1.1.1.95), PGDH1 (O49485). Source: Arabidopsis phosphoglycerate dehydrogenase1 of the phosphoserine pathway is essential for development and required for ammonium assimilation and tryptophan biosynthesis (PMID 24368794).
  - forward direction; rate law Michaelis-Menten; recombinant; pH 8.1; Km(3-Phospho-D-glycerate) 0.001308 M, kcat/Km(3-Phosphohydroxypyruvate) 1.331e+05 M^-1 s^-1, concentration(3-Phospho-D-glycerate) 0 to 0.01 M, kcat 174.1 s^-1, Vmax 0.00275 katal g^-1
  - forward direction; rate law Michaelis-Menten; recombinant; pH 8.1; kcat/Km(NAD+) 4.463e+05 M^-1 s^-1, kcat 174.1 s^-1, concentration(NAD+) 0 to 0.005 M, Km(NAD+) 0.00039 M, Vmax 0.00275 katal g^-1
  - forward direction; rate law Michaelis-Menten; recombinant; pH 7.2; kcat/Km(3-Phospho-D-glycerate) 5.457e+04 M^-1 s^-1, concentration(3-Phospho-D-glycerate) 0 to 0.01 M, Vmax 0.001818 katal g^-1, kcat 115.1 s^-1, Km(3-Phospho-D-glycerate) 0.00211 M
  - forward direction; rate law Michaelis-Menten; recombinant; pH 7.2; Km(NAD+) 0.000377 M, Vmax 0.001818 katal g^-1, concentration(NAD+) 0 to 0.005 M, kcat 115.1 s^-1, kcat/Km(NAD+) 3.057e+05 M^-1 s^-1
Arabidopsis thaliana: phosphoglycerate dehydrogenase (EC 1.1.1.95), PGDH3 (Q9LT69). Source: Arabidopsis phosphoglycerate dehydrogenase1 of the phosphoserine pathway is essential for development and required for ammonium assimilation and tryptophan biosynthesis (PMID 24368794).
  - forward direction; rate law Michaelis-Menten; recombinant; pH 8.1; Km(3-Phospho-D-glycerate) 0.001006 M, Vmax 0.002293 katal g^-1, kcat 142.4 s^-1, concentration(3-Phospho-D-glycerate) 0 to 0.01 M, kcat/Km(3-Phosphohydroxypyruvate) 1.416e+05 M^-1 s^-1
  - forward direction; rate law Michaelis-Menten; recombinant; pH 8.1; kcat/Km(NAD+) 5.95e+05 M^-1 s^-1, kcat 142.4 s^-1, concentration(NAD+) 0 to 0.005 M, Vmax 0.002293 katal g^-1, Km(NAD+) 0.000239 M
  - forward direction; rate law Michaelis-Menten; recombinant; pH 7.2; kcat 97 s^-1, concentration(3-Phospho-D-glycerate) 0 to 0.01 M, Km(3-Phospho-D-glycerate) 0.002559 M, Vmax 0.001562 katal g^-1, kcat/Km(3-Phospho-D-glycerate) 3.791e+04 M^-1 s^-1
  - forward direction; rate law Michaelis-Menten; recombinant; pH 7.2; kcat/Km(NAD+) 1.762e+05 M^-1 s^-1, Vmax 0.001562 katal g^-1, concentration(NAD+) 0 to 0.005 M, Km(NAD+) 0.000551 M, kcat 97 s^-1
Escherichia coli: phosphoglycerate dehydrogenase (EC 1.1.1.95), serA (P0A9T0). Source: Kinetic modeling of metabolic pathways: application to serine biosynthesis (PMID 23417802).
  - forward direction; Km(3-Phospho-D-glycerate) 0.0012 M, concentration(3-Phosphohydroxypyruvate) 0.0006 M, Km(3-Phosphohydroxypyruvate) 3.2e-06 M, concentration(3-Phospho-D-glycerate) 0.00236 M, concentration(L-Serine) 0.0049 M, kcat 0.55 s^-1, Ki(L-Serine) 3.8e-06 M, concentration(unknown compound) 0.00115 M
Homo sapiens: phosphoglycerate dehydrogenase (EC 1.1.1.95), PHGDH (O43175). Source: Novel mutations in 3-phosphoglycerate dehydrogenase (PHGDH) are distributed throughout the protein and result in altered enzyme kinetics (PMID 19235232).
  - reverse direction; tissue skin fibroblast; rate law Michaelis-Menten; pH 7.1, 25 °C; Vmax 5.833e-07 mol s^-1 g^-1, Km(3-Phosphohydroxypyruvate) 1.5e-05 to 2e-05 M, concentration(3-Phosphohydroxypyruvate) 1e-05 to 0.0001 M, concentration(NADH) 0.00015 M
  - reverse direction; tissue skin fibroblast; rate law Michaelis-Menten; recombinant; pH 7.1, 25 °C; Km(3-Phosphohydroxypyruvate) 2.16e-05 M, Vmax 2.8e-06 mol s^-1 g^-1, concentration(NADH) 0.00015 M, concentration(3-Phosphohydroxypyruvate) 5e-06 to 0.0004 M
  - reverse direction; tissue skin fibroblast

Reaction: NAD+ + 3-Phospho-D-glycerate <-> NADH + H+ + 3-Phosphohydroxypyruvate (SABIO-RK)